KCNMB2: pathway-derived functional interactions
Reactome functional interaction network. Organism: Homo sapiens.

KCNMB2 is acted on by [catalysis] PRKG1, PRKG2.
KCNMB2 is functionally linked, without direction, to [same complex] KCNMA1.